GALR1+GPR151
Organism: Homo sapiens
Identifier: complex of P47211_Q8TDV0

Regulation collected from pathway and interaction resources:
Signalling regulators without a cited paper, each acts on GALR1+GPR151: GAL, GALP [CellPhoneDB]

Intercellular roles and location: cell surface, extracellular, plasma membrane, plasma membrane transmembrane, receptor, transmembrane